Organism: Homo sapiens

Complexes listed under this subunit:
- [this subunit] x2 [PDB; PDB:6brc, PDB:6cmj]

Subunit: CAMKK2